Organism: Pseudomonas aeruginosa PAO1
Location: Cytoplasmic Membrane
General function: metabolic process
Specific function: sulfuric ester hydrolase activity, catalytic activity

Protein: hypothetical protein (PA1115)